MNXR157748: Efflux of glucuronide-conjugate of 3-methoxy-acetaminophen into hepatic vein

Reaction: H(+) [side 1] + ADP [side 1] + Glucuronide-conjugate of 3-methoxy-acetaminophen [side 2] + phosphate [side 1] = ATP [side 1] + Glucuronide-conjugate of 3-methoxy-acetaminophen [side 1] + H2O [side 1]
Mass and charge balanced. Transport between compartments.
Compounds:
- H(+) (MNXM1; mnx:PROTON), H, charge 1, SMILES [H+]
- ADP (MNXM40333; chebi:456216), C10H12N5O10P2, charge -3, SMILES NC1=NC=NC2=C1N=CN2[C@@H]1O[C@H](COP(=O)([O-])OP(=O)([O-])[O-])[C@@H](O)[C@H]1O
- Glucuronide-conjugate of 3-methoxy-acetaminophen (MNXM744704; biggM:glc3meacp), C14H17NO9, charge 0, SMILES CC(=O)NC1=CC=C(O)C(OC2OC(C(=O)O)C(O)C(O)C2O)=C1
- phosphate (MNXM9; chebi:43474), HO4P, charge -2, SMILES [H]OP(=O)([O-])[O-]
- ATP (MNXM3; chebi:30616), C10H12N5O13P3, charge -4, SMILES NC1=NC=NC2=C1N=CN2[C@@H]1O[C@H](COP(=O)([O-])OP(=O)([O-])OP(=O)([O-])[O-])[C@@H](O)[C@H]1O
- H2O (WATER; mnx:WATER), H2O, charge 0, SMILES [H]O[H]

The same reaction in each source database:
- BiGG GLC3MEACPtev (Efflux of glucuronide-conjugate of 3-methoxy-acetaminophen into hepatic vein): ADP C10H12N5O10P2 [cytosol] + H+ [cytosol] + Phosphate [cytosol] + Glucuronide-conjugate of 3-methoxy-acetaminophen [extracellular] = ATP C10H12N5O13P3 [cytosol] + H2O H2O [cytosol] + Glucuronide-conjugate of 3-methoxy-acetaminophen [cytosol]
- VMH GLC3MEACPtev: Water [cytosol] + ATP [cytosol] + glucuronide-conjugate of 3-methoxy-acetaminophen [cytosol] => h [cytosol] + ADP [cytosol] + hydrogenphosphate [cytosol] + glucuronide-conjugate of 3-methoxy-acetaminophen [extracellular]
